terminal olefins biosynthesis I

Organisms with evidence: Carthamus tinctorius, Jeotgalicoccus sp. ATCC 8456
Source: MetaCyc

Reactions in order:
1. a long-chain fatty acid + hydrogen peroxide + H+ => a terminal olefin + CO2 + 2 H2O (RXN-13243)
   enzyme: fatty acid decarboxylase [Jeotgalicoccus sp. ATCC 8456], encoded by oleT (E9NSU2)

Genes (1): oleT

Identifier: PWY-7026
Synonyms: terminal olefins biosynthesis I,1-alkenes biosynthesis
Pathway class: Alkene Biosynthesis
Expected taxonomic range: Eukaryota; Bacteria
Expected taxonomic range: Eukaryota; Bacteria
References: PMID 3343228, 2583180, 3816783, 21216900, 17731762

Summary:
General Background

Organisms produce hydrocarbons of different types by different mechanisms. Several mechanisms have been described for the production of hydrocarbons from fatty acids or their intermediates, including synthesis of alkanes from fatty aldehydes by decarbonylation (see alkane biosynthesis I and alkane biosynthesis II), synthesis of long-chain olefins by head-to head condensation of fatty acids (see for example hentriaconta-3,6,9,12,15,19,22,25,28-nonaene biosynthesis), and production of alkenes from fatty acids by decarboxylation (see terminal olefins biosynthesis I and terminal olefins biosynthesis II).

1-Alkenes are acyclic hydrocarbons with a single carbon-carbon double bond at the very end of the molecule. Terminal olefins are similar, but may contain additional double bonds throughout the molecule. They are natural products that have important industrial applications as both fuels and chemicals. 1-Alkenes have been reported to occur in both prokaryotes eukaryotes, and are produced by several mechanisms. One such mechanism is the decarbonylation of unsaturated fatty aldehydes [PMID 17731762, 3343228]. However, in some cases the alkenes are synthesized by decarboxylation of free fatty acids. Examples are 1-pentadecene in beetles of the genus Tribolium [Goergen90, Villaverde07], 1-heptadecene and related higher unsaturated polyenes in plants such as Carthamus tinctorius [PMID 2583180, 3816783], and C23-C33 dienes and trienes in the green microalga Botryococcus braunii BOT88-2.

About This Pathway

This pathway describes the production of terminal olefins by decarboxylation of fatty acids. The process has been described in Carthamus tinctorius (safflower) [PMID 2583180, 3816783], and in Gram-positive bacteria of the Jeotgalicoccus genus.

Germinating safflower seedlings contain several 1-alkenes and terminal olefins, including 1-pentadecene, 1-heptadecene, 1E,8Z-heptadecadiene, 1E,8Z,11Z-heptadecatriene and 1E,8Z,11Z,14Z-heptadecatetraene, which are derived from palmitate, stearate, oleate, linoleate and α-linolenate, respectively [PMID 3816783]. Analysis of several Jeotgalicoccus strains showed the presence of several 1-alkenes and terminal olefins, including 1-heneicosene, 19-methyl-1-eicosene, 18-methyl-1-nonadecene, 17-methyl-1-nonadecene, 1-nonadecene, 17-methyl-1-octadecene, 16-methyl-1-heptadecene and 15-methyl-1-heptadecene [PMID 21216900].

Cell-free lysates of Jeotgalicoccus sp. ATCC 8456 converted arachidate and stearate exclusively to 1-nonadecene and 1-heptadecene, respectively, while in vivo bioconversion of C16 and C18 fatty acids was primarily to C19 terminal olefins, suggesting that shorter chain length fatty acids may be elongated prior to decarboxylation in vivo.

The enzyme catalyzing the conversion in Jeotgalicoccus sp. ATCC 8456 is a P450 enzyme that uses hydrogen peroxide as its main source of electrons. In addition to decarboxylation, the enzyme also functions as a hydroxylase, forming minor amounts of hydroxy fatty acids [PMID 21216900].

A mechanism that explains how the enzyme can catalyze both hydroxylation and decarboxylation of its substrates has been proposed [PMID 21216900]. According to the model, the iron center of the P450 enzyme is oxidized by hydrogen peroxide to the high-energy oxo-ferryl heme via the hydrogen peroxide shunt. The iron then abstracts a hydrogen atom from either the α or β position of the free fatty acid, giving rise to a carbon radical on the substrate. At this point two different reactions could take place. If the oxygen rebounds, it results in hydroxylation at the α or β position forming a hydroxy fatty acid. Alternatively, an additional proton can be abstracted from the β-position, forming water and a carbocation, which can readily decarboxylate to form the terminal olefin [PMID 21216900].
